Signalling family: GNRH signalling
Organism: Mus musculus
Source: CellChatDB v2

Ligand -> receptor pairs (+ joins subunits):
- Gnrh1 -> Gnrhr (secreted signaling; PMID 19640273)

Ligand-side genes: Gnrh1 (Progonadoliberin-1)
Receptor genes: Gnrhr (Gonadotropin-releasing hormone receptor)